Organism: Burkholderia cenocepacia (strain ATCC BAA-245 / DSM 16553 / LMG 16656 / NCTC 13227 / J2315 / CF5610) (Burkholderia cepacia (strain J2315))

Sub-pathway: 3-deoxy-D-manno-octulosonate from D-ribulose 5-phosphate
Step 2 of 3: 2-dehydro-3-deoxyphosphooctonate aldolase, gene kdsA (BceJ2315_21430), UniProt B4EDA2, EC 2.5.1.55
  D-arabinose 5-phosphate + phosphoenolpyruvate + H2O = 3-deoxy-alpha-D-manno-2-octulosonate-8-phosphate + phosphate [RHEA:14053]
  Location: Cytoplasm
  Evidence for the pathway: by sequence model

Pathway: 3-deoxy-D-manno-octulosonate biosynthesis (carbohydrate biosynthesis) in Burkholderia cenocepacia (strain ATCC BAA-245 / DSM 16553 / LMG 16656 / NCTC 13227 / J2315 / CF5610) (Burkholderia cepacia (strain J2315)).
